Kinetic measurements of one enzymatic reaction
Arabidopsis thaliana: With NAD(+) or NADP(+) as acceptor (EC 1.1.1), AKR4C8 (O80944). Source: Characterization of two novel aldo-keto reductases from Arabidopsis: expression patterns, broad substrate specificity, and an open active-site structure suggest a role in toxicant metabolism following stress (PMID 19616008).
  - forward direction; rate law Michaelis-Menten; recombinant; pH 7, 25 °C; concentration(NADPH) 0.00015 M, Km(Glyceraldehyde) 0.0224 ± 0.0056 M, kcat/Km(Glyceraldehyde) 50 M^-1 s^-1, kcat 1.117 ± 0.1667 s^-1
Arabidopsis thaliana: With NAD(+) or NADP(+) as acceptor (EC 1.1.1), AKR4C9 (Q0PGJ6). Source: Characterization of two novel aldo-keto reductases from Arabidopsis: expression patterns, broad substrate specificity, and an open active-site structure suggest a role in toxicant metabolism following stress (PMID 19616008).
  - forward direction; rate law Michaelis-Menten; recombinant; pH 7, 25 °C; kcat 9.667 ± 2.033 s^-1, Km(Glyceraldehyde) 2.2e-06 ± 3.5e-07 M, kcat/Km(Glyceraldehyde) 4400 M^-1 s^-1, concentration(NADPH) 0.00015 M
Bacillus subtilis: With NAD(+) or NADP(+) as acceptor (EC 1.1.1), iolS (P46336). Source: Structural and catalytic diversity in the two family 11 aldo-keto reductases (PMID 15019785).
  - forward direction; rate law Michaelis-Menten; pH 7, 25 °C; Km(Glyceraldehyde) 0.271 M, kcat 2.07 s^-1, concentration(Glyceraldehyde) 0.255 M, concentration(NADPH) 0.00025 M
Bacillus subtilis: With NAD(+) or NADP(+) as acceptor (EC 1.1.1), yhdN (P80874). Source: Structural and catalytic diversity in the two family 11 aldo-keto reductases (PMID 15019785).
  - forward direction; rate law Michaelis-Menten; pH 7, 25 °C; concentration(Glyceraldehyde) 0.255 M, concentration(NADPH) 0.00025 M, kcat 1.37 s^-1, Km(Glyceraldehyde) 0.0022 M
  - forward direction; rate law Michaelis-Menten; pH 7, 25 °C; kcat 2.08 s^-1, Km(NADPH) 1.22e-05 M, concentration(NADPH) 0.00025 M, concentration(Glyceraldehyde) 0.03 M
Bombyx mori: With NAD(+) or NADP(+) as acceptor (EC 1.1.1), akr2e (H9JTG9). Source: Identification, characterization, and crystal structure of an aldo-keto reductase (AKR2E4) from the silkworm Bombyx mori (PMID 24012638).
  - forward direction; rate law Michaelis-Menten; recombinant; pH 7, 25 °C; kcat/Km(Glyceraldehyde) 120 M^-1 s^-1, Km(Glyceraldehyde) 0.067 ± 0.0062 M, kcat 7.8 ± 1.1 s^-1, concentration(NADPH) 0.00025 M
Bos taurus: prostaglandin-F synthase (EC 1.1.1.188), AKR1C3 (P52897). Source: Purification and characterization of prostaglandin F synthase from bovine liver (PMID 1605628).
  - forward direction; tissue liver; rate law Michaelis-Menten; pH 6.5, 37 °C; concentration(Glyceraldehyde) 0 to 0.01 M, Km(Glyceraldehyde) 0.000143 M, Vmax 3.433e-06 mol s^-1 g^-1, concentration(NADPH) 0.0005 M
Bos taurus: aldehyde reductase (EC 1.1.1.21).
  - forward direction; rate law Sequential ordered Bi Bi; recombinant; pH 6.2, 37 °C; Km(NADPH) 8.2e-06 ± 1e-06 M, Kd(NADPH) 5.41e-06 ± 5e-07 M, concentration(NADPH) 0 to 5e-05 M, concentration(Glyceraldehyde) 0 to 0.005 M, kcat 0.77 s^-1, kcat/Km(Glyceraldehyde) 6410 M^-1 s^-1, Km(Glyceraldehyde) 0.000123 M, Vmax 2.117e-05 mol s^-1 g^-1
  - forward direction; rate law Noncompetitive inhibition; recombinant; pH 6.2, 37 °C; concentration(NADPH) 5e-05 M, Vmax 2.117e-05 M s^-1 g^-1, concentration(Glyceraldehyde) 0 to 0.005 M, Ki(Sulindac) 5e-07 M, Km(Glyceraldehyde) 0.000123 M, Ki(Sulindac) 3.8e-07 M, kcat 0.77 s^-1
  - forward direction; rate law Noncompetitive inhibition; recombinant; pH 6.2, 37 °C; kcat 0.77 s^-1, Ki(FPL 58665) 2e-06 M, concentration(Glyceraldehyde) 0 to 0.005 M, concentration(NADPH) 5e-05 M, Vmax 2.117e-05 mol s^-1 g^-1, Km(Glyceraldehyde) 0.000123 M, Ki(FPL 58665) 8e-06 M
Candida intermedia: aldehyde reductase (EC 1.1.1.21). Source: Multiple forms of xylose reductase in Candida intermedia: comparison of their functional properties using quantitative structure-activity relationships, steady-state kinetic analysis, and pH studies (PMID 14690376).
  - forward direction; rate law Michaelis-Menten; pH 7, 25 °C; concentration(NADPH) 0.00022 M, Km(Glyceraldehyde) 0.00114 M, kcat 24.3 s^-1, kcat/Km(Glyceraldehyde) 2.13e+04 M^-1 s^-1
Cavia porcellus: L-xylulose reductase (EC 1.1.1.10), DCXR (Q920N9). Source: Molecular characterization of mammalian dicarbonyl/L-xylulose reductase and its localization in kidney (PMID 11882650).
  - forward direction; tissue liver; recombinant; pH 7, 25 °C; Km(Glyceraldehyde) 0.0014 M, kcat/Km(Glyceraldehyde) 1.4e+04 M^-1 s^-1, kcat 20 s^-1
Drosophila melanogaster: With NAD(+) or NADP(+) as acceptor (EC 1.1.1), Ar3 (Q9Y112). Source: Identification of a novel NADH-specific aldo-keto reductase using sequence and structural homologies (PMID 16813561).
  - forward direction; rate law Michaelis-Menten; recombinant; pH 7, 25 °C; Km(NADPH) 4.26e-05 ± 5.6e-06 M, kcat 25.1 ± 1 s^-1
  - forward direction; rate law Michaelis-Menten; recombinant; pH 7, 25 °C; kcat 40 ± 0.8 s^-1, Km(Glyceraldehyde) 0.0095 ± 0.0007 M
Escherichia coli: With NAD(+) or NADP(+) as acceptor (EC 1.1.1), ydjG (P77256). Source: Identification of a novel NADH-specific aldo-keto reductase using sequence and structural homologies (PMID 16813561).
  - forward direction
  - forward direction; kcat/Km(Glyceraldehyde) 0.0086 M^-1 s^-1
Homo sapiens: L-xylulose reductase (EC 1.1.1.10), DCXR (Q7Z4W1). Source: Molecular characterization of mammalian dicarbonyl/L-xylulose reductase and its localization in kidney (PMID 11882650).
  - forward direction; tissue kidney; recombinant; pH 7, 25 °C; Km(Glyceraldehyde) 0.0012 M, kcat/Km(Glyceraldehyde) 430 M^-1 s^-1, kcat 0.52 s^-1
Homo sapiens: glucuronate reductase (EC 1.1.1.19). Source: The reduction of glyceraldehyde by human erythrocytes. L-hexonate dehydrogenase activity (PMID 4825223).
  - forward direction; tissue erythrocyte; pH 7.4, 37 °C; Km(Glyceraldehyde) 0.00068 M, concentration(NADPH) 0.0002 M
Homo sapiens: glucuronate reductase (EC 1.1.1.19). Source: Polyol-pathway enzymes of human brain. Partial purification and properties of aldose reductase and hexonate dehydrogenase (PMID 6773519).
  - forward direction; tissue brain; rate law Michaelis-Menten; pH 6.2, 30 °C; concentration(NADPH) 0.00012 M, Km(Glyceraldehyde) 0.005 M
Homo sapiens: alcohol dehydrogenase (NADP+) (EC 1.1.1.2). Source: Purification and properties of aldehyde reductases from human placenta (PMID 3890957).
  - forward direction; tissue placenta; pH 7, 37 °C; concentration(Glyceraldehyde) 0.02 M, concentration(NADPH) 0.0001 M, Km(Glyceraldehyde) 0.00667 M
Homo sapiens: alcohol dehydrogenase (NADP+) (EC 1.1.1.2). Source: Purification and properties of human liver aldehyde reductases (PMID 6753936).
  - forward direction; tissue liver; rate law Michaelis-Menten; pH 5.3, 37 °C; Km(Glyceraldehyde) 0.0125 M, concentration(Glyceraldehyde) 0 to 0.02 M, concentration(NADPH) 0 to 0.0001 M, Km(NADPH) 2.2e-05 M
  - forward direction; tissue liver; inhibited by p-Hydroxymercuribenzoate; IC50(p-Hydroxymercuribenzoate) 7.5e-06 M, concentration(NADPH) 0.0001 M, concentration(Glyceraldehyde) 0.02 M
Homo sapiens: alcohol dehydrogenase (NADP+) (EC 1.1.1.2), AKR1A1 (P14550). Source: Reduction of trioses by NADPH-dependent aldo-keto reductases. Aldose reductase, methylglyoxal, and diabetic complications (PMID 1537826).
  - forward direction; tissue placenta; rate law Michaelis-Menten; pH 7, 25 °C; Km(Glyceraldehyde) 0.0034 M, kcat/Km(Glyceraldehyde) 2833 M^-1 s^-1, concentration(NADPH) 0.0001 M, kcat 9.333 s^-1
Homo sapiens: alcohol dehydrogenase (NADP+) (EC 1.1.1.2), AKR1A1 (P14550). Source: Purification and properties of NADPH-dependent aldehyde reductase from human liver (PMID 16919).
  - forward direction; tissue liver; rate law Michaelis-Menten; pH 7, 25 °C; Km(Glyceraldehyde) 0.0015 M, kcat 3 s^-1, concentration(NADPH) 0.0001 M
Homo sapiens: alcohol dehydrogenase (NADP+) (EC 1.1.1.2), AKR1A1 (P14550). Source: Purification and properties of aldehyde reductases from human placenta (PMID 3890957).
  - forward direction; tissue placenta; pH 5.3, 37 °C; concentration(NADPH) 0.0001 M, Km(Glyceraldehyde) 7e-05 M, Km(NADPH) 5e-05 M, concentration(Glyceraldehyde) 0.02 M
Homo sapiens: alcohol dehydrogenase (NADP+) (EC 1.1.1.2), AKR1A1 (P14550). Source: Purification and properties of human liver aldehyde reductases (PMID 6753936).
  - forward direction; tissue liver; rate law Michaelis-Menten; pH 7, 37 °C; Km(Glyceraldehyde) 0.00294 M, concentration(NADPH) 0.0001 M
Homo sapiens: alcohol dehydrogenase (NADP+) (EC 1.1.1.2), AKR1A1 (P14550). Source: The C-terminal loop of aldehyde reductase determines the substrate and inhibitor  specificity (PMID 8916913).
  - forward direction; rate law Michaelis-Menten; recombinant; pH 7, 25 °C; kcat 1.3 s^-1, kcat/Km(Glyceraldehyde) 786 M^-1 s^-1, concentration(NADPH) 0.0002 M, Km(Glyceraldehyde) 0.0017 M
  - forward direction; kcat 1.5 s^-1, concentration(NADPH) 0.0002 M, kcat/Km(Glyceraldehyde) 717 M^-1 s^-1, Km(Glyceraldehyde) 0.0022 M
  - forward direction; concentration(NADPH) 0.0002 M, kcat/Km(Glyceraldehyde) 795 M^-1 s^-1, kcat 1.8 s^-1, Km(Glyceraldehyde) 0.0023 M
  - forward direction; inhibited by Malonate; concentration(Glyceraldehyde) 0.004 M, IC50(Malonic acid) 0.336 M, concentration(NADPH) 0.0002 M
  - forward direction; inhibited by Malonate; concentration(Glyceraldehyde) 0.004 M, IC50(Malonic acid) 0.115 M, concentration(NADPH) 0.0002 M
  - forward direction; inhibited by Succinate; concentration(Glyceraldehyde) 0.004 M, IC50(Succinic acid) 0.085 M, concentration(NADPH) 0.0002 M
  - forward direction; inhibited by Succinate; concentration(NADPH) 0.0002 M, IC50(Succinic acid) 0.122 M, concentration(Glyceraldehyde) 0.004 M
  - forward direction; inhibited by Succinate; concentration(Glyceraldehyde) 0.004 M, concentration(NADPH) 0.0002 M, IC50(Succinic acid) 0.0816 M
  - forward direction; inhibited by Glutarate; IC50(Glutaric acid) 0.00283 M, concentration(Glyceraldehyde) 0.004 M, concentration(NADPH) 0.0002 M
  - forward direction; inhibited by Glutarate; concentration(NADPH) 0.0002 M, IC50(Glutaric acid) 0.0483 M, concentration(Glyceraldehyde) 0.004 M
  - forward direction; inhibited by Glutarate; IC50(Glutaric acid) 0.00211 M, concentration(NADPH) 0.0002 M, concentration(Glyceraldehyde) 0.004 M
  - forward direction; inhibited by Adipate; concentration(Glyceraldehyde) 0.004 M, concentration(NADPH) 0.0002 M, IC50(Adipic acid) 0.00189 M
  - forward direction; inhibited by Adipate; concentration(NADPH) 0.0002 M, IC50(Adipic acid) 0.0174 M, concentration(Glyceraldehyde) 0.004 M
  - forward direction; inhibited by Adipate; concentration(Glyceraldehyde) 0.004 M, concentration(NADPH) 0.0002 M, IC50(Adipic acid) 0.00502 M
  - forward direction; inhibited by Pimelate; concentration(NADPH) 0.0002 M, concentration(Glyceraldehyde) 0.004 M, IC50(Pimelic acid) 0.00388 M
  - forward direction; inhibited by Pimelate; concentration(NADPH) 0.0002 M, IC50(Pimelic acid) 0.0214 M, concentration(Glyceraldehyde) 0.004 M
  - forward direction; inhibited by Pimelate; concentration(Glyceraldehyde) 0.004 M, concentration(NADPH) 0.0002 M, IC50(Pimelic acid) 0.00161 M
  - forward direction; inhibited by Suberic acid; concentration(Glyceraldehyde) 0.004 M, IC50(Suberic acid) 0.00173 M, concentration(NADPH) 0.0002 M
  - forward direction; inhibited by Suberic acid; concentration(Glyceraldehyde) 0.004 M, concentration(NADPH) 0.0002 M, IC50(Suberic acid) 0.00962 M
  - forward direction; inhibited by Suberic acid; concentration(NADPH) 0.0002 M, IC50(Suberic acid) 0.00575 M, concentration(Glyceraldehyde) 0.004 M
  - forward direction; inhibited by Dimethylsuccinic acid; concentration(NADPH) 0.0002 M, concentration(Glyceraldehyde) 0.004 M, IC50(Dimethylsuccinic acid) 1.29e-05 M
  - forward direction; inhibited by Dimethylsuccinic acid; concentration(Glyceraldehyde) 0.004 M, concentration(NADPH) 0.0002 M, IC50(Dimethylsuccinic acid) 0.000251 M
  - forward direction; inhibited by Dimethylsuccinic acid; concentration(Glyceraldehyde) 0.004 M, concentration(NADPH) 0.0002 M, IC50(Dimethylsuccinic acid) 1.06e-05 M
  - forward direction; inhibited by Tetramethyleneglutaric acid; concentration(NADPH) 0.0002 M, concentration(Glyceraldehyde) 0.004 M, IC50(Tetramethyleneglutaric acid) 0.000138 M
  - forward direction; inhibited by Tetramethyleneglutaric acid; IC50(Tetramethyleneglutaric acid) 0.00459 M, concentration(Glyceraldehyde) 0.004 M, concentration(NADPH) 0.0002 M
  - forward direction; inhibited by Tetramethyleneglutaric acid; concentration(NADPH) 0.0002 M, IC50(Tetramethyleneglutaric acid) 0.000417 M, concentration(Glyceraldehyde) 0.004 M
  - forward direction; inhibited by Imirestat; IC50(AL1576) 3.6e-05 M, concentration(Glyceraldehyde) 0.003 M, concentration(NADPH) 0.0002 M
  - forward direction; inhibited by Imirestat; concentration(NADPH) 0.0002 M, concentration(Glyceraldehyde) 0.003 M, IC50(AL1576) 9.3e-05 M
  - forward direction; inhibited by Imirestat; concentration(Glyceraldehyde) 0.003 M, concentration(NADPH) 0.0002 M, IC50(AL1576) 6.2e-05 M
  - forward direction; inhibited by Tolrestat; concentration(NADPH) 0.0002 M, IC50(Tolrestat) 0.00072 M, concentration(Glyceraldehyde) 0.003 M
  - forward direction; inhibited by Tolrestat; concentration(NADPH) 0.0002 M, concentration(Glyceraldehyde) 0.003 M, IC50(Tolrestat) 2.5e-05 M
  - forward direction; inhibited by Tolrestat; IC50(Tolrestat) 0.00051 M, concentration(NADPH) 0.0002 M, concentration(Glyceraldehyde) 0.003 M
  - forward direction; inhibited by Statil; concentration(NADPH) 0.0002 M, IC50(Ponalrestat) 0.013 M, concentration(Glyceraldehyde) 0.003 M
  - forward direction; inhibited by Statil; IC50(Ponalrestat) 0.0301 M, concentration(NADPH) 0.0002 M, concentration(Glyceraldehyde) 0.003 M
  - forward direction; inhibited by Statil; concentration(Glyceraldehyde) 0.003 M, concentration(NADPH) 0.0002 M, IC50(Ponalrestat) 0.0046 M
  - forward direction; inhibited by Sorbinil; IC50(Sorbinil) 0.0054 M, concentration(Glyceraldehyde) 0.003 M, concentration(NADPH) 0.0002 M
  - forward direction; inhibited by Sorbinil; concentration(NADPH) 0.0002 M, IC50(Sorbinil) 0.0024 M, concentration(Glyceraldehyde) 0.003 M
  - forward direction; inhibited by Sorbinil; concentration(NADPH) 0.0002 M, IC50(Sorbinil) 0.0027 M, concentration(Glyceraldehyde) 0.003 M
  - forward direction; inhibited by FK366; IC50(FK366) 0.0276 M, concentration(NADPH) 0.0002 M, concentration(Glyceraldehyde) 0.003 M
  - forward direction; inhibited by FK366; IC50(FK366) 0.028 M, concentration(Glyceraldehyde) 0.003 M, concentration(NADPH) 0.0002 M
  - forward direction; inhibited by FK366; concentration(Glyceraldehyde) 0.003 M, IC50(FK366) 0.0145 M, concentration(NADPH) 0.0002 M
  - forward direction; inhibited by Zopolrestat; concentration(Glyceraldehyde) 0.003 M, concentration(NADPH) 0.0002 M, IC50(Zopolrestat) 0.027 M
  - forward direction; inhibited by Zopolrestat; IC50(Zopolrestat) 0.0051 M, concentration(NADPH) 0.0002 M, concentration(Glyceraldehyde) 0.003 M
  - forward direction; inhibited by Zopolrestat; concentration(NADPH) 0.0002 M, concentration(Glyceraldehyde) 0.003 M, IC50(Zopolrestat) 0.0505 M
  - forward direction; inhibited by Alrestatin; concentration(Glyceraldehyde) 0.003 M, concentration(NADPH) 0.0002 M, IC50(Alrestatin) 0.0673 M
  - forward direction; inhibited by Alrestatin; concentration(Glyceraldehyde) 0.003 M, concentration(NADPH) 0.0002 M, IC50(Alrestatin) 0.119 M
  - forward direction; inhibited by Alrestatin; IC50(Alrestatin) 0.148 M, concentration(NADPH) 0.0002 M, concentration(Glyceraldehyde) 0.003 M
  - forward direction; Kd(NADPH) 7.1e-08 M
  - forward direction; Kd(NADPH) 4.2e-08 M
  - forward direction; Kd(NADPH) 1e-07 M
  - reverse direction; Kd(NADP+) 1.18e-06 M
  - reverse direction; Kd(NADP+) 4.1e-07 M
  - reverse direction; Kd(NADP+) 3.6e-07 M
Homo sapiens: aldehyde reductase (EC 1.1.1.21).
  - forward direction; rate law Michaelis-Menten; pH 7; Vmax 1.015e-05 mol s^-1 g^-1, Km(Glyceraldehyde) 6e-05 M, concentration(Glyceraldehyde) 0 to 0.01 M, concentration(NADPH) 8e-05 M
  - forward direction; rate law Michaelis-Menten; pH 7, 25 °C; kcat/Km(Glyceraldehyde) 1.667e+05 M^-1 s^-1, kcat 2.217 s^-1, concentration(NADPH) 0.0001 M, Km(Glyceraldehyde) 1.3e-05 M, concentration(Glyceraldehyde) 0 to 0.0015 M
  - forward direction; rate law Inhibition; pH 7, 25 °C; concentration(Glyceraldehyde) 0.01 M, concentration(NADPH) 0.0001 M, Ki(Sorbinil) 2.2e-07 M
  - forward direction; rate law Inhibition; pH 7, 25 °C; Ki(Tolrestat) 1.7e-08 M, concentration(NADPH) 0.0001 M, concentration(Glyceraldehyde) 0.01 M
  - forward direction; rate law Inhibition; pH 7, 25 °C; concentration(Glyceraldehyde) 0.01 M, Ki(Statil) 3.5e-08 M, concentration(NADPH) 0.0001 M
  - forward direction; rate law Michaelis-Menten; pH 7, 25 °C; concentration(NADPH) 0.0001 M, Km(Glyceraldehyde) 0.00073 M, kcat 2.283 s^-1, concentration(Glyceraldehyde) 0 to 0.01 M
  - forward direction; rate law Inhibition; pH 7, 25 °C; concentration(NADPH) 0.0001 M, Ki(Sorbinil) 0.000185 M, concentration(Glyceraldehyde) 0.01 M
  - forward direction; rate law Inhibition; pH 7, 25 °C; Ki(Tolrestat) 1.5e-07 M, concentration(NADPH) 0.0001 M, concentration(Glyceraldehyde) 0.01 M
  - forward direction; rate law Inhibition; pH 7, 25 °C; concentration(NADPH) 0.0001 M, Ki(Statil) 0.00024 M, concentration(Glyceraldehyde) 0.01 M
Homo sapiens: aldehyde reductase (EC 1.1.1.21). Source: Purification and characterization of human testis aldose and aldehyde reductase (PMID 1901806).
  - forward direction; tissue testis; kcat 0.672 ± 0.026 s^-1, kcat/Km(Glyceraldehyde) 2.585e+04 M^-1 s^-1, concentration(Enzyme) 1e-06 M, concentration(NADPH) 0.00015 M, Km(Glyceraldehyde) 2.6e-05 ± 1e-06 M
  - forward direction; tissue testis; Km(NADPH) 3.2e-06 ± 3e-07 M, concentration(Glyceraldehyde) 0.003 M
  - forward direction; tissue testis; kcat 1.33 ± 0.16 s^-1, Km(Glyceraldehyde) 0.00317 ± 0.00039 M, kcat/Km(Glyceraldehyde) 420 M^-1 s^-1, concentration(NADPH) 0.00015 M
  - forward direction; tissue testis; Km(NADPH) 3.8e-06 ± 4e-07 M, concentration(Glyceraldehyde) 0.03 M
  - forward direction; tissue testis; inhibited by Sorbinil; concentration(Glyceraldehyde) 0.01 M, IC50(Sorbinil) 5.5e-07 M, concentration(NADPH) 0.00015 M
  - forward direction; tissue testis; inhibited by M79175; concentration(NADPH) 0.00015 M, IC50(M79175) 4.4e-08 M, concentration(Glyceraldehyde) 0.01 M
  - forward direction; tissue testis; inhibited by Imirestat; concentration(NADPH) 0.00015 M, concentration(Glyceraldehyde) 0.01 M, IC50(AL1576) 1.5e-08 M
  - forward direction; tissue testis; inhibited by Tolrestat; IC50(Tolrestat) 2e-08 M, concentration(NADPH) 0.00015 M, concentration(Glyceraldehyde) 0.01 M
  - forward direction; tissue testis; inhibited by Statil; IC50(Ponalrestat) 7e-09 M, concentration(Glyceraldehyde) 0.01 M, concentration(NADPH) 0.00015 M
  - forward direction; tissue testis; inhibited by Epalrestat; concentration(Glyceraldehyde) 0.01 M, IC50(Epalrestat) 2.1e-08 M, concentration(NADPH) 0.00015 M
  - forward direction; tissue testis; inhibited by Sorbinil; concentration(NADPH) 0.00015 M, concentration(Glyceraldehyde) 0.01 M, IC50(Sorbinil) 4.6e-06 M
  - forward direction; tissue testis; inhibited by M79175; concentration(NADPH) 0.00015 M, IC50(M79175) 1.6e-07 M, concentration(Glyceraldehyde) 0.01 M
  - forward direction; tissue testis; inhibited by Imirestat; concentration(NADPH) 0.00015 M, IC50(AL1576) 1.1e-08 M, concentration(Glyceraldehyde) 0.01 M
  - forward direction; tissue testis; inhibited by Tolrestat; concentration(NADPH) 0.00015 M, concentration(Glyceraldehyde) 0.01 M, IC50(Tolrestat) 7.5e-07 M
  - forward direction; tissue testis; inhibited by Statil; concentration(Glyceraldehyde) 0.01 M, IC50(Ponalrestat) 1.2e-06 M, concentration(NADPH) 0.00015 M
  - forward direction; tissue testis; inhibited by Epalrestat; concentration(Glyceraldehyde) 0.01 M, IC50(Epalrestat) 2.6e-06 M, concentration(NADPH) 0.00015 M
Homo sapiens: aldehyde reductase (EC 1.1.1.21), AKR1B10 (O60218). Source: Structural basis for the high all-trans-retinaldehyde reductase activity of the tumor marker AKR1B10 (PMID 18087047).
  - forward direction; rate law Michaelis-Menten; recombinant; pH 7.4, 37 °C; kcat/Km(Glyceraldehyde) 100 ± 16.67 M^-1 s^-1, kcat 0.5833 ± 0.01667 s^-1, concentration(NADPH) 0.0002 M, concentration(Glyceraldehyde) 0.0006 to 0.06 M, Km(Glyceraldehyde) 0.006 ± 0.001 M, concentration(unknown compound) 1e-05 to 0.0001 mg/ml
  - forward direction; concentration(Glyceraldehyde) 0.0006 to 0.06 M, Km(Glyceraldehyde) 0.006 ± 0.0007 M, kcat 0.6833 ± 0.01667 s^-1, concentration(NADPH) 0.0002 M, concentration(Enzyme) 1e-05 to 0.0001 mg/ml, kcat/Km(Glyceraldehyde) 116.7 ± 16.67 M^-1 s^-1
Homo sapiens: aldehyde reductase (EC 1.1.1.21), AKR1B10 (O60218). Source: Inhibition of aldose reductase by dietary antioxidant curcumin: mechanism of inhibition, specificity and significance (PMID 19850041).
  - forward direction; inhibited by Curcumin; concentration(NADPH) 0.00015 M, concentration(Glyceraldehyde) 0.02 M, IC50(Curcumin) 3e-05 ± 3e-06 M, concentration(Curcumin) 0 to 4.5e-05 M
Homo sapiens: aldehyde reductase (EC 1.1.1.21), AKR1B10 (O60218). Source: Identification and characterization of a novel human aldose reductase-like gene (PMID 9565553).
  - forward direction; rate law Michaelis-Menten; recombinant; pH 7, 30 °C; Km(Glyceraldehyde) 0.00186 M, concentration(Glyceraldehyde) 0 to 0.02 M, concentration(NADPH) 0.0002 M, kcat 31.72 s^-1
Homo sapiens: aldehyde reductase (EC 1.1.1.21), AKR1B1 (P15121). Source: Human testis specific protein: a new member of aldo-keto reductase superfamily (PMID 12604216).
  - forward direction; tissue testis; recombinant; pH 7, 25 °C; kcat 0.126 s^-1, concentration(NADPH) 6.6e-05 M
Homo sapiens: aldehyde reductase (EC 1.1.1.21), AKR1B1 (P15121). Source: Reduction of trioses by NADPH-dependent aldo-keto reductases. Aldose reductase, methylglyoxal, and diabetic complications (PMID 1537826).
  - forward direction; tissue placenta; rate law Michaelis-Menten; pH 7, 25 °C; kcat 2.283 s^-1, kcat/Km(Glyceraldehyde) 3167 M^-1 s^-1, Km(Glyceraldehyde) 0.00073 M, concentration(NADPH) 0.0001 M
Homo sapiens: aldehyde reductase (EC 1.1.1.21), AKR1B1 (P15121). Source: The structure of Apo R268A human aldose reductase: hinges and latches that control the kinetic mechanism (PMID 15769597).
  - forward direction; rate law Michaelis-Menten; recombinant; pH 7, 25 °C; Km(Glyceraldehyde) 2e-05 M, kcat 0.5 s^-1, kcat/Km(Glyceraldehyde) 2.7e+04 M^-1 s^-1, concentration(NADPH) 0.0002 M
  - forward direction; kcat/Km(Glyceraldehyde) 1.7e+04 M^-1 s^-1, kcat 2 s^-1, concentration(NADPH) 0.0002 M, Km(Glyceraldehyde) 0.00011 M
  - forward direction; Km(Glyceraldehyde) 0.00042 M, kcat/Km(Glyceraldehyde) 9000 M^-1 s^-1, kcat 3.7 s^-1, concentration(NADPH) 0.0002 M
  - forward direction; kcat 4.6 s^-1, kcat/Km(Glyceraldehyde) 1300 M^-1 s^-1, concentration(NADPH) 0.0002 M, Km(Glyceraldehyde) 0.0037 M
  - forward direction; kcat/Km(Glyceraldehyde) 1.6e+04 M^-1 s^-1, concentration(NADPH) 0.0002 M, Km(Glyceraldehyde) 0.00013 M, kcat 2.1 s^-1
  - forward direction; concentration(NADPH) 0.0002 M, kcat/Km(Glyceraldehyde) 1.6e+04 M^-1 s^-1, kcat 0.32 s^-1, Km(Glyceraldehyde) 2e-05 M
  - forward direction; Km(Glyceraldehyde) 3e-05 M, kcat 0.54 s^-1, concentration(NADPH) 0.0002 M, kcat/Km(Glyceraldehyde) 1.6e+04 M^-1 s^-1
  - forward direction; kcat 0.16 s^-1, Km(Glyceraldehyde) 2e-05 M, concentration(NADPH) 0.0002 M, kcat/Km(Glyceraldehyde) 9000 M^-1 s^-1
  - forward direction; concentration(NADPH) 0.0002 M, Km(Glyceraldehyde) 0.0006 M, kcat/Km(Glyceraldehyde) 6800 M^-1 s^-1, kcat 4 s^-1
  - forward direction; Km(Glyceraldehyde) 0.0005 M, kcat 2.15 s^-1, concentration(NADPH) 0.0002 M, kcat/Km(Glyceraldehyde) 4300 M^-1 s^-1
Homo sapiens: aldehyde reductase (EC 1.1.1.21), AKR1B1 (P15121). Source: Structural basis for the high all-trans-retinaldehyde reductase activity of the tumor marker AKR1B10 (PMID 18087047).
  - forward direction; rate law Michaelis-Menten; recombinant; pH 7.4, 37 °C; concentration(Glyceraldehyde) 5e-06 to 0.0005 M, kcat 0.5167 ± 0.01667 s^-1, Km(Glyceraldehyde) 5e-05 ± 1e-05 M, kcat/Km(Glyceraldehyde) 1.1e+04 ± 1333 M^-1 s^-1, concentration(NADPH) 0.0002 M, concentration(unknown compound) 0.001 to 0.004 mg/ml
Homo sapiens: aldehyde reductase (EC 1.1.1.21), AKR1B1 (P15121). Source: Inhibition of aldose reductase by dietary antioxidant curcumin: mechanism of inhibition, specificity and significance (PMID 19850041).
  - forward direction; rate law Michaelis-Menten; recombinant; pH 6.2, 37 °C; Km(Glyceraldehyde) 0.000232 ± 8e-05 M, Vmax 1.233e-06 ± 3.167e-07 mol s^-1 g^-1, concentration(NADPH) 0.0001 M
  - forward direction; inhibited by Curcumin; rate law Michaelis-Menten; recombinant; pH 6.2, 37 °C; Km(Glyceraldehyde) 0.000243 ± 7e-05 M, concentration(Curcumin) 1e-05 M, concentration(NADPH) 0.0001 M, Vmax 7.5e-07 ± 1.833e-07 mol s^-1 g^-1
  - forward direction; inhibited by Curcumin; rate law Michaelis-Menten; recombinant; pH 6.2, 37 °C; concentration(Curcumin) 3e-05 M, Vmax 5.667e-07 ± 2.333e-07 mol s^-1 g^-1, concentration(NADPH) 0.0001 M, Km(Glyceraldehyde) 0.00024 ± 5e-05 M
  - forward direction; inhibited by Curcumin; rate law Michaelis-Menten; recombinant; pH 6.2, 37 °C; concentration(Curcumin) 4.5e-05 M, Vmax 3.667e-07 ± 2.167e-07 mol s^-1 g^-1, concentration(NADPH) 0.0001 M, Km(Glyceraldehyde) 0.000244 ± 0.00011 M
  - forward direction; inhibited by Curcumin; rate law Noncompetitive inhibition; recombinant; pH 6.2, 37 °C; concentration(Glyceraldehyde) 0.01 M, concentration(NADPH) 0.0001 M, concentration(Curcumin) 0 to 4.5e-05 M, Ki(Curcumin) 4e-05 M
  - forward direction; inhibited by Curcumin; concentration(Glyceraldehyde) 0.01 M, concentration(Curcumin) 0 to 4.5e-05 M, IC50(Curcumin) 1e-05 ± 4e-06 M, concentration(NADPH) 0.0001 M
Homo sapiens: aldehyde reductase (EC 1.1.1.21), AKR1B1 (P15121). Source: Polyol-pathway enzymes of human brain. Partial purification and properties of aldose reductase and hexonate dehydrogenase (PMID 6773519).
  - forward direction; tissue brain; rate law Michaelis-Menten; pH 6.2, 30 °C; Km(Glyceraldehyde) 6.2e-05 M, concentration(NADPH) 0.00012 M, concentration(Glyceraldehyde) 0 to 0.001 M
  - forward direction; tissue brain; pH 6.2, 30 °C; concentration(Glyceraldehyde) 0.001 M, concentration(NADPH) 0 to 0.00012 M, Km(NADPH) 3.5e-06 M
  - forward direction; tissue brain; rate law Competitive product inhibition; pH 6.2, 30 °C; concentration(Glyceraldehyde) 0.001 M, Ki(NADP+) 9e-06 M, concentration(NADPH) 0.00012 M
  - forward direction; tissue brain; rate law Competitive product inhibition; pH 6.2, 30 °C; concentration(Glyceraldehyde) 0.0001 to 0.0008 M, concentration(NADPH) 0.00012 M, concentration(Glycerol) 0 to 0.3 M, Ki(Glycerol) 0.23 M
Homo sapiens: aldehyde reductase (EC 1.1.1.21), AKR1B1 (P15121). Source: Purification and characterization of human-brain aldose reductase (PMID 6814912).
  - forward direction; tissue brain; rate law Michaelis-Menten; pH 7, 25 °C; kcat 0.64 s^-1, concentration(NADPH) 8e-05 M, Km(Glyceraldehyde) 2.5e-05 M
Homo sapiens: aldehyde reductase (EC 1.1.1.21), AKR1B1 (P15121). Source: Tyrosine-48 is the proton donor and histidine-110 directs substrate stereochemical selectivity in the reduction reaction of human aldose reductase: enzyme kinetics and crystal structure of the Y48H mutant enzyme (PMID 8117659).
  - forward direction; tissue placenta; rate law Michaelis-Menten; recombinant; pH 7, 25 °C; kcat/Km(Glyceraldehyde) 2.269e+04 M^-1 s^-1, concentration(NADPH) 0.0002 M, Km(Glyceraldehyde) 2e-05 M, kcat 0.45 s^-1
  - forward direction; tissue placenta; concentration(NADPH) 0.0002 M, kcat/Km(Glyceraldehyde) 21 M^-1 s^-1, Km(Glyceraldehyde) 0.012 M, kcat 0.25 s^-1
  - forward direction; tissue placenta; concentration(NADPH) 0.0002 M, Km(Glyceraldehyde) 0.084 M, kcat/Km(Glyceraldehyde) 0.9 M^-1 s^-1, kcat 0.07 s^-1
  - forward direction; tissue placenta; kcat/Km(Glyceraldehyde) 0.2 M^-1 s^-1, kcat 0.01 s^-1, Km(Glyceraldehyde) 0.071 M, concentration(NADPH) 0.0002 M
  - forward direction; tissue placenta; kcat 0.01 s^-1, Km(Glyceraldehyde) 0.064 M, concentration(NADPH) 0.0002 M, kcat/Km(Glyceraldehyde) 0.07 M^-1 s^-1
  - forward direction; tissue placenta; rate law Michaelis-Menten (pH-dependent); recombinant; pH 5.5, 25 °C; kcat 0.24 ± 0.03 s^-1, pKa 8.4 ± 0.1, concentration(NADPH) 0.0002 M, kcat/Km(Glyceraldehyde) 4300 ± 300 M^-1 s^-1, pKa 7 ± 0.3, pH 5.5 to 10, pKa 8.4 ± 0.4, pKa 9.7 ± 0.6
  - forward direction; tissue placenta; kcat/Km(Glyceraldehyde) 0.09 ± 0.02 M^-1 s^-1, concentration(NADPH) 0.0002 M, pKa 9 ± 0.1, pKa 6.4 ± 0.2, kcat 0.013 ± 0.002 s^-1, pH 5.5 to 10
  - forward direction; tissue placenta; inhibited by Citrate; rate law Uncompetitive inhibition; recombinant; pH 5, 25 °C; kcat 0.45 s^-1, Km(Glyceraldehyde) 2e-05 M, Ki(Citrate) 0.00017 ± 9e-05 M, concentration(NADPH) 0.0002 M, concentration(Glyceraldehyde) 0.001 to 0.01 M
  - forward direction; tissue placenta; inhibited by Citrate; concentration(Glyceraldehyde) 0.001 to 0.01 M, concentration(NADPH) 0.0002 M, Ki(Citrate) 0.02 ± 0.005 M, kcat 0.013 ± 0.002 s^-1
  - forward direction; tissue placenta; inhibited by Citrate; rate law Uncompetitive inhibition; recombinant; pH 7, 25 °C; Ki(Citrate) 0.0094 ± 0.0006 M, kcat 0.45 s^-1, concentration(NADPH) 0.0002 M, Km(Glyceraldehyde) 2e-05 M, concentration(Glyceraldehyde) 0.001 to 0.01 M
Homo sapiens: aldehyde reductase (EC 1.1.1.21), AKR1B1 (P15121). Source: Identification and characterization of a novel human aldose reductase-like gene (PMID 9565553).
  - forward direction; rate law Michaelis-Menten; recombinant; pH 6.2, 30 °C; Km(Glyceraldehyde) 7.7e-05 M, kcat 11.98 s^-1, concentration(NADPH) 0.0002 M, concentration(Glyceraldehyde) 0 to 0.02 M
Homo sapiens: D/L-glyceraldehyde reductase (EC 1.1.1.372), AKR1B1 (P15121). Source: Purification and characterization of the recombinant human aldose reductase expressed in baculovirus system (PMID 1905957).
  - forward direction; tissue retina; cofactor Ammonium sulfate; recombinant; 25 °C; kcat/Km(Glyceraldehyde) 2.55e+04 M^-1 s^-1, concentration(NADPH) 0.00015 M, concentration(Glyceraldehyde) 2.8e-05 to 0.0001 M, concentration(Ammonium sulfate) 0.3 M, kcat 3.06 s^-1, Km(Glyceraldehyde) 0.00012 M
  - forward direction; tissue retina; recombinant; 25 °C; concentration(Glyceraldehyde) 2.8e-05 to 0.0001 M, kcat/Km(Glyceraldehyde) 3.74e+04 M^-1 s^-1, kcat 0.673 s^-1, Km(Glyceraldehyde) 1.8e-05 M, concentration(NADPH) 0.00015 M
  - forward direction; tissue retina; recombinant; 25 °C; concentration(Glyceraldehyde) 0.01 M, Km(NADPH) 4e-06 M
  - forward direction; tissue retina; inhibited by Sorbinil; IC50(Sorbinil) 3.2e-07 M, concentration(Glyceraldehyde) 0.01 M, concentration(NADPH) 0.00015 M
  - forward direction; tissue retina; inhibited by M79175; concentration(NADPH) 0.00015 M, IC50(M79175) 2e-07 M, concentration(Glyceraldehyde) 0.01 M
  - forward direction; tissue retina; inhibited by Imirestat; concentration(NADPH) 0.00015 M, concentration(Glyceraldehyde) 0.01 M, IC50(Imirestat) 1.4e-08 M
  - forward direction; tissue retina; inhibited by Tolrestat; IC50(Tolrestat) 1.8e-08 M, concentration(Glyceraldehyde) 0.01 M, concentration(NADPH) 0.00015 M
  - forward direction; tissue retina; inhibited by Statil; IC50(Statil) 1.1e-08 M, concentration(Glyceraldehyde) 0.01 M, concentration(NADPH) 0.00015 M
  - forward direction; tissue retina; inhibited by Epalrestat; concentration(NADPH) 0.00015 M, concentration(Glyceraldehyde) 0.01 M, IC50(Epalrestat) 2.6e-07 M
Mesocricetus auratus: L-xylulose reductase (EC 1.1.1.10), DCXR (Q91XV4). Source: Molecular characterization of mammalian dicarbonyl/L-xylulose reductase and its localization in kidney (PMID 11882650).
  - forward direction; tissue liver; recombinant; pH 7, 25 °C; Km(Glyceraldehyde) 0.0051 M, kcat/Km(Glyceraldehyde) 4300 M^-1 s^-1, kcat 22 s^-1
Mus musculus: L-xylulose reductase (EC 1.1.1.10), Dcxr (Q91X52). Source: Molecular characterization of mammalian dicarbonyl/L-xylulose reductase and its localization in kidney (PMID 11882650).
  - forward direction; tissue kidney; recombinant; pH 7, 25 °C; kcat/Km(Glyceraldehyde) 4000 M^-1 s^-1, Km(Glyceraldehyde) 0.006 M, kcat 24 s^-1
Oryctolagus cuniculus: carbonyl reductase (NADPH) (EC 1.1.1.184).
  - forward direction; pH 5, 25 °C; Km(Glyceraldehyde) 0.0026 M, concentration(NADPH) 8e-05 M, concentration(Glyceraldehyde) 0 to 0.001 M
Oryctolagus cuniculus: aldehyde reductase (EC 1.1.1.21).
  - forward direction; pH 6, 25 °C; concentration(NADPH) 8e-05 M, Km(Glyceraldehyde) 0.0017 M, concentration(Glyceraldehyde) 0 to 0.001 M
Pyrococcus furiosus: alcohol dehydrogenase (EC 1.1.1.1), adhA (O73949). Source: Genetic and biochemical characterization of a short-chain alcohol dehydrogenase from the hyperthermophilic archaeon Pyrococcus furiosus (PMID 11358525).
  - forward direction
Rattus norvegicus: L-xylulose reductase (EC 1.1.1.10), Dcxr (Q920P0). Source: Molecular characterization of mammalian dicarbonyl/L-xylulose reductase and its localization in kidney (PMID 11882650).
  - forward direction; tissue kidney; recombinant; pH 7, 25 °C; kcat 21 s^-1, kcat/Km(Glyceraldehyde) 7800 M^-1 s^-1, Km(Glyceraldehyde) 0.0027 M
Rattus norvegicus: alcohol dehydrogenase (NADP+) (EC 1.1.1.2), Akr1a1 (P51635). Source: Enzymes in pancreatic islets that use NADP(H) as a cofactor including evidence for a plasma membrane aldehyde reductase (PMID 11716357).
  - forward direction; tissue pancreatic islet; rate law Michaelis-Menten; pH 7.1, 37 °C; Km(Glyceraldehyde) 0.013 M, concentration(Glyceraldehyde) 0.0001 to 0.02 M, concentration(NADPH) 0.00015 M
Rattus norvegicus: aldehyde reductase (EC 1.1.1.21), Akr1b1 (P07943). Source: Enzymes in pancreatic islets that use NADP(H) as a cofactor including evidence for a plasma membrane aldehyde reductase (PMID 11716357).
  - forward direction; tissue pancreatic islet; rate law Michaelis-Menten; pH 7.1, 37 °C; Km(Glyceraldehyde) 4e-05 M, concentration(NADPH) 0.00015 M, concentration(Glyceraldehyde) 0.0001 to 0.02 M
Rattus norvegicus: aldehyde reductase (EC 1.1.1.21), Akr1b1 (P07943). Source: Aldose reductase activation is a key component of myocardial response to ischemia (PMID 11772943).
  - forward direction; tissue heart muscle; rate law Michaelis-Menten; pH 6.2, 25 °C; kcat/Km(Glyceraldehyde) 5983 ± 766.7 M^-1 s^-1, kcat 1.162 ± 0.03667 s^-1, concentration(NADPH) 0.0001 M, Km(Glyceraldehyde) 0.0002 ± 3e-05 M, Vmax 3.228e-05 ± 1.033e-06 katal g^-1, concentration(Glyceraldehyde) 0 to 0.1 M
  - forward direction; tissue heart muscle; rate law Michaelis-Menten; pH 6.2, 25 °C; Km(Glyceraldehyde) 0.00019 ± 4e-05 M, kcat/Km(Glyceraldehyde) 7000 ± 1300 M^-1 s^-1, concentration(NADPH) 0.0001 M, concentration(Glyceraldehyde) 0 to 0.1 M, Vmax 3.585e-05 ± 2.517e-06 katal g^-1, kcat 1.29 ± 0.09833 s^-1
Rhizobium meliloti: With NAD(+) or NADP(+) as acceptor (EC 1.1.1), SMa1410 (Q92YU2). Source: Identification of a novel NADH-specific aldo-keto reductase using sequence and structural homologies (PMID 16813561).
  - forward direction; rate law Michaelis-Menten; recombinant; pH 7, 25 °C; Km(Glyceraldehyde) 0.256 ± 0.035 M, kcat 2 ± 0.13 s^-1
Schizosaccharomyces pombe: With NAD(+) or NADP(+) as acceptor (EC 1.1.1), SPAC19G12.09 (O13848). Source: Identification of a novel NADH-specific aldo-keto reductase using sequence and structural homologies (PMID 16813561).
  - forward direction; rate law Michaelis-Menten; recombinant; pH 7, 25 °C; Km(Glyceraldehyde) 0.552 ± 0.099 M, kcat 2.5 ± 0.25 s^-1
Sus scrofa: alcohol dehydrogenase (NADP+) (EC 1.1.1.2), AKR1A1 (P50578). Source: The purification and properties of an NADPH-linked aldehyde reductase from pig brain (PMID 4145890).
  - forward direction; tissue brain; rate law Substrate inhibition; pH 7.2, 30 °C; Km(Glyceraldehyde) 0.0047 M, concentration(NADPH) 0.00015 M
Sus scrofa: aldehyde reductase (EC 1.1.1.21), AKR1B1 (P80276). Source: Pig muscle aldehyde reductase. Identity of pig muscle aldehyde reductase with pig lens aldose reductase and with the low Km aldehyde reductase of pig brain and pig kidney (PMID 6339488).
  - forward direction; tissue muscle; recombinant; pH 6.5, 30 °C; concentration(Glyceraldehyde) 0.03 M, Km(Glyceraldehyde) 7.8e-05 ± 5e-06 M, kcat 1.8 s^-1, concentration(NADPH) 0.00016 M, kcat/Km(Glyceraldehyde) 2.3e+04 M^-1 s^-1, Km(NADPH) 2.4e-06 ± 7e-07 M
  - forward direction; tissue kidney; recombinant; pH 6.5, 30 °C; kcat/Km(Glyceraldehyde) 3900 M^-1 s^-1, Km(NADPH) 2.8e-06 ± 5e-07 M, Km(Glyceraldehyde) 0.0028 ± 0.0003 M, concentration(Glyceraldehyde) 0.03 M, concentration(NADPH) 0.00016 M, kcat 8.9 s^-1
Thermotoga maritima: With NAD(+) or NADP(+) as acceptor (EC 1.1.1), TM_1743 (Q9X265). Source: Identification of a novel NADH-specific aldo-keto reductase using sequence and structural homologies (PMID 16813561).
  - forward direction; rate law Substrate inhibition; recombinant; pH 7, 25 °C; kcat 0.75 ± 0.01 s^-1, Km(NADPH) 5.6e-06 ± 7e-07 M
  - forward direction; rate law Substrate inhibition; recombinant; pH 7, 25 °C; Km(Glyceraldehyde) 0.137 ± 0.0068 M, kcat 4.8 ± 0.19 s^-1
Trichoderma reesei: D-galacturonate reductase (EC 1.1.1.365), gar1 (Q3ZFI7). Source: Identification in the mold Hypocrea jecorina of the first fungal D-galacturonic acid reductase (PMID 16101307).
  - forward direction; tissue mycelium; rate law Michaelis-Menten; recombinant; pH 7, 30 °C; Km(Glyceraldehyde) 0.006 M, concentration(NADPH) 0.0003 M, Vmax 0.0001167 mol s^-1 g^-1

Reaction: H+ + NADPH + Glyceraldehyde <-> NADP+ + Glycerol (SABIO-RK)